Human RelA Transgene on Murine Macrophage Inflammatory Responses
Effects of Human RelA Transgene on Murine Macrophage Inflammatory Responses. Stamatia Papoutsopoulou, et al. Biomedicines. 2022 Apr;10(4):757. PMC9027775, F5

Integrative pathway enrichment analysis in p65-DsRed/IκBα-eGFP BMDMs. The enrichment map and data table indicate the top 5 prognostic signalling pathways identified using all 363 differentially expressed genes identified in unstimulated and Lipid A-stimulated (100 ng/mL, at 1, 3 and 6 h) p65-DsRedxp/IκBα-eGFP BMDMs. Interactions are indicated by connecting lines and multi-coloured nodes indicate pathways that were prognostic according to several types of molecular evidence. Data outputs were generated using the inBio Discover™ tool (www.inbio-discover.com/ (accessed on 16 January 2022)) and no relevance score cut-off was used.

Candidate Homo sapiens genes, from OCR of the figure and alias matching: CD300A, MSMO1, SQLE, CXCL9, PYHIN1, ITGAL, SDC1, ICAM1, GBP6, CXCL10, SLC4A7, SPSB4, SPSB1, RND3, VSIG4, IFIT3, CCL17, GEM, SPEN, CFB, IFIT1, IFIT2, KDM1B, TNFAIP3, UBE2L6, GBP3, FABP4, MALT1, NOD1, RIPK2, TRIM21, NR1H3, AHR, VIM, GBP2, MAFB, CBL, SRC, CD38, RAB11FIP1, PPARG, IL1R1, IL1A, MAF, FLCN, MAD2L1, GBP5, TUBB2A, CEBPA, NCK2, FOS, CEBPD, CAV1, CAV2, PTGS2, CDKN1A, VEGFA, JAK2, IRF1, OSM, TEC, EDNRB, CYTH3, SLC40A1, FRMD4B, POLR2A, PPP1R15A, HAAO, CSTF2, TGFBR1, SELE, BCL2L1, CGN, HAVCR2, TJP2, DHX58
